MNXR201505: reaction in the MetaNetX namespace

Reaction: S-adenosyl-L-homocysteine + 1,2-di-(9Z,12Z-octadecadienoyl)-sn-glycero-3-phospho-N,N-dimethylethanolamine + H(+) = S-adenosyl-L-methionine + 1,2-di-(9Z,12Z-octadecadienoyl)-sn-glycero-3-phospho-N-methylethanolamine
Mass and charge balanced.

The same reaction in each source database:
- Rhea 70743: 1,2-di-(9Z,12Z-octadecadienoyl)-sn-glycero-3-phospho-N-methylethanolamine + S-adenosyl-L-methionine = 1,2-di-(9Z,12Z-octadecadienoyl)-sn-glycero-3-phospho-N,N-dimethylethanolamine + S-adenosyl-L-homocysteine + H(+)
